A compound

## Properties
Formula: C7H7NO2
Exact mass: 137.0477
Mol weight: 137.14

Name of this compound: 3-Nitrotoluene
KEGG compound C19486

## Cross-references
CAS: 99-08-1
PubChem: 124490158
PDB-CCD: 3NT[PDBj]
